Pathway figure: Signaling partners of the p75NTR
Paper: Dynamic nature of the p75 neurotrophin receptor in response to injury and disease. Rick Meeker, et al. J Neuroimmune Pharmacol. ;9(5):615-628. PMC4243516, Figure 1
Automatic matches of the figure's words to Homo sapiens gene names (unchecked): NGF, MAG, MOG, RHOA, TRAF6, LINGO1

Caption: Signaling partners of the p75NTR. The p75NTR is a single membrane-spanning receptor in the tumor necrosis factor (TNF) receptor family with four cysteine-rich extracellular domains that bind each of the four neurotrophins: NGF, BDNF, NT-3 or NT-4 with low affinity and their respective pro-forms with high affinity. The intracellular portion of the receptor contains a death domain that does not self activate thereby requiring interactions with other effector proteins. The intracellular domain also includes a chopper domain that may independently interact with APAF-1 to induce apoptosis. The p75NTR can interact with at least three different receptor classes which mediate different outcomes: Trk receptors, sortilin and Nogo receptor. 1) Heterodimerization with Trk receptors increases the affinity of the mature neurotrophin/Trk interaction and enhances pro-survival and growth signaling via PI3K-Akt, ERK or PLCγ pathways and downstream effectors such as TRAF6 and NFκB. Activated Trk receptors phosphorylate TACE/ADAM17 which initiates p75NTR cleavage. The receptor is further cleaved by γ-secretase which generates the intracellular domain (ICD) within endosomes. The ICD subserves a variety of functions depending on the fate of the endosome. Selective endosomal trafficking to sites of interaction with other proteins may determine to a large degree the outcome of p75NTR activation. Interactions of the ICD with neurotrophin receptor interacting factor (NRIF) may support apoptosis whereas interactions with Trk receptors may promote survival. 2) Interactions of p75NTR with sortilin allow high affinity binding of the pro-neurotrophins to the p75NTR/sortilin complex. Subsequent activation of the Ras/MAPK pathway and activation of JNK3 lead to apoptosis. However, most sortilin is found within late endosomes derived from the trans-Golgi network and may function independently to support neuron survival via anterograde trafficking of neurotrophin receptors and control of proBDNF secretion. 3) Interactions of the p75NTR with the Nogo receptor and Lingo-1 play a role in the control of growth. Activation of RhoA by displacement of Rho-GDI and a concurrent suppression of Rac leads to collapse of growth cones, neurite retraction and decreases in spine density. An additional source of signaling is suggested by the transactivation (phosphorylation) of Trk receptors by G-protein coupled receptors. Although there are currently no known G-protein interactions with the p75NTR efforts are underway to identify potential trans-acting ligands that modify neurotrophin signaling. These various interactions affords the p75NTR the capacity to play a pivotal role in the regulation of numerous processes that determine the fate and functions of the cell.
